Transcription factor: PBX1 (PBX homeobox 1)
Species: Homo sapiens
Database: OmniPath curated transcription factor targets

Targets, with the resources that list them (11):
- PF4 (platelet factor 4): CollecTRI, DoRothEA, NTNU.Curated, TRRUST; PMID 12609849, 15187018
- VCP (valosin containing protein): CollecTRI, DoRothEA, ExTRI, GEREDB, Pavlidis2021, TFe, TRRUST; PMID 17200190
- HOXB1 (homeobox B1): CollecTRI, DoRothEA, Pavlidis2021, TRRUST; PMID 17131398, 9218805
- CDH1 (cadherin 1): CollecTRI, NTNU.Curated, Pavlidis2021, SIGNOR; PMID 21746878, 29437830
- FGF8 (fibroblast growth factor 8): CollecTRI, Pavlidis2021, SIGNOR; PMID 10026229
- NCEH1 (neutral cholesterol ester hydrolase 1): KEGG
- TGIF1 (TGFB induced factor homeobox 1): KEGG
- CDKN2A (cyclin dependent kinase inhibitor 2A): CollecTRI, ExTRI, NTNU.Curated, SIGNOR; PMID 15611658, 21746878
- NANOG (Nanog homeobox): CollecTRI, DoRothEA, ExTRI, GEREDB, NTNU.Curated, Pavlidis2021, TFactS, TFe, TRRUST; PMID 19522013
- STAR (steroidogenic acute regulatory protein): KEGG
- SOX3 (SRY-box transcription factor 3): CollecTRI, DoRothEA, ExTRI, GOA, NTNU.Curated, PAZAR, Pavlidis2021, TRRUST; PMID 19799567, 22293114, 22992721
